RMT2 (SGD:S000002873)
GO-CAM causal activity model. Organism: Saccharomyces cerevisiae S288C.

Annotated activities:
- RMT2 acts in positive regulation of translational fidelity [PMID 26801560]
- RMT2 has protein arginine N5-methyltransferase activity [PMID 9873020]
Other statements:
- RMT2 (located in cytoplasm) [PMID 22842922]
- RMT2 (located in nucleus) [PMID 14562095]